Organism: Helicobacter pylori (strain P12)

Sub-pathway: 5-amino-6-(D-ribitylamino)uracil from GTP
Step 1 of 4: GTP cyclohydrolase-2, gene ribA (HPP12_0808), UniProt B6JM32, EC 3.5.4.25
  GTP + 4 H2O = 2,5-diamino-6-hydroxy-4-(5-phosphoribosylamino)-pyrimidine + formate + 2 phosphate + 3 H(+) [RHEA:23704]
  Cofactors: Zn(2+)
  Function: Catalyzes the conversion of GTP to 2,5-diamino-6-ribosylamino-4(3H)-pyrimidinone 5'-phosphate (DARP), formate and pyrophosphate.
  Evidence for the pathway: by sequence model

Sub-pathway: riboflavin from 2-hydroxy-3-oxobutyl phosphate and 5-amino-6-(D-ribitylamino)uracil
Step 1 of 2: 6,7-dimethyl-8-ribityllumazine synthase, gene ribH (HPP12_0002), UniProt B6JPA1, EC 2.5.1.78
  (2S)-2-hydroxy-3-oxobutyl phosphate + 5-amino-6-(D-ribitylamino)uracil = 6,7-dimethyl-8-(1-D-ribityl)lumazine + phosphate + 2 H2O + H(+) [RHEA:26152]
  Evidence for the pathway: by sequence model

Pathway: riboflavin biosynthesis (cofactor biosynthesis) in Helicobacter pylori (strain P12).
